Pathway: L-tryptophan biosynthesis
Organism: Bordetella avium (strain 197N)

Class: Amino-acid biosynthesis

Sub-pathway: L-tryptophan from chorismate
Step 2 of 5: Anthranilate phosphoribosyltransferase, gene trpD (BAV3153), UniProt Q2KU98, EC 2.4.2.18
  N-(5-phospho-beta-D-ribosyl)anthranilate + diphosphate = 5-phospho-alpha-D-ribose 1-diphosphate + anthranilate [RHEA:11768]
  Cofactors: Mg(2+)
  Evidence for the pathway: by sequence model
Step 3 of 5: N-(5'-phosphoribosyl)anthranilate isomerase, gene trpF (BAV2264), UniProt Q2KYM1, EC 5.3.1.24
  N-(5-phospho-beta-D-ribosyl)anthranilate = 1-(2-carboxyphenylamino)-1-deoxy-D-ribulose 5-phosphate [RHEA:21540]
  Evidence for the pathway: by sequence model
Step 4 of 5: Indole-3-glycerol phosphate synthase, gene trpC (BAV3152), UniProt Q2KU99, EC 4.1.1.48
  1-(2-carboxyphenylamino)-1-deoxy-D-ribulose 5-phosphate + H(+) = (1S,2R)-1-C-(indol-3-yl)glycerol 3-phosphate + CO2 + H2O [RHEA:23476]
  Evidence for the pathway: by sequence model
